A KEGG module

Reaction steps:
1. Phthalate => Phthalate 3,4-cis-dihydrodiol. Phthalate + Oxygen + NADH + H+ <=> Phthalate 3,4-cis-dihydrodiol + NAD+ (R09227, EC 1.14.12.-); catalysed by phthalate 3,4-dioxygenase subunit alpha (phtAa, K18251), phthalate 3,4-dioxygenase subunit beta (phtAb, K18252), phthalate 3,4-dioxygenase ferredoxin component (phtAc, K18253), phthalate 3,4-dioxygenase ferredoxin reductase component (phtAd, K18254).
2. Phthalate 3,4-cis-dihydrodiol => 3,4-Dihydroxyphthalate. Phthalate 3,4-cis-dihydrodiol + NAD+ <=> 3,4-Dihydroxyphthalate + NADH + H+ (R09228, EC 1.3.1.-); catalysed by phthalate 3,4-cis-dihydrodiol dehydrogenase (phtB, K18255).
3. 3,4-Dihydroxyphthalate => 3,4-Dihydroxybenzoate. 3,4-Dihydroxyphthalate <=> 3,4-Dihydroxybenzoate + CO2 (R01634, EC 4.1.1.69); catalysed by 3,4-dihydroxyphthalate decarboxylase (phtC, K18256).

Required orthologs, block by block:
1. complex of phthalate 3,4-dioxygenase subunit alpha (phtAa, K18251) + phthalate 3,4-dioxygenase subunit beta (phtAb, K18252) + optionally phthalate 3,4-dioxygenase ferredoxin component (phtAc, K18253) + optionally phthalate 3,4-dioxygenase ferredoxin reductase component (phtAd, K18254)
2. phthalate 3,4-cis-dihydrodiol dehydrogenase (phtB, K18255)
3. 3,4-dihydroxyphthalate decarboxylase (phtC, K18256)

Logical definition:
K18251+K18252-K18253-K18254 K18255 K18256

Organisms with the complete set:
  10 genomes: Bacteria 10
  Including Mycobacterium sp. MCS, Mycobacterium sp. KMS, Mycobacterium sp. JLS, Mycolicibacterium vanbaalenii, Mycolicibacterium gilvum PYR-GCK, Mycolicibacterium gilvum Spyr1

Name of this module: Phthalate degradation, phthalate => protocatechuate
KEGG module M00636
Class: Pathway modules > Xenobiotics biodegradation > Aromatics degradation

Pathways:
  Polycyclic aromatic hydrocarbon degradation (map00624)
  Metabolic pathways (map01100)
  Microbial metabolism in diverse environments (map01120)
  Degradation of aromatic compounds (map01220)

Reaction modules:
  RM004  Dihydroxylation of aromatic ring, type 1 (dioxygenase and dehydrogenase reactions)
